TRNA-queuosine biosynthesis in Cellulophaga algicola (strain DSM 14237 / IC166 / ACAM 630)

Class: tRNA modification

Member: Epoxyqueuosine reductase, gene queG (Celal_2072), UniProt E6X4P3, EC 1.17.99.6
  epoxyqueuosine(34) in tRNA + AH2 = queuosine(34) in tRNA + A + H2O [RHEA:32159]
  Cofactors: cob(II)alamin, [4Fe-4S] cluster
  Location: Cytoplasm
  Evidence for the pathway: by sequence model
